The mevalonate pathway leads to cholesterol synthesis
Inhibiting mevalonate pathway enzymes increases stromal cell resilience to a cholesterol-dependent cytolysin. Sholeem Griffin, et al. Sci Rep. 2017;7:17050. PMC5719056, F1

The mevalonate pathway leads to cholesterol synthesis. Acetoacetyl CoA and acetyl CoA are converted to squalene, which is subsequently converted to cholesterol. Important enzymes in the pathway include 3-hydroxy-3-methyl-glutaryl-coenzyme A reductase (HMGCR), farnesyl pyrophosphate synthase (FDPS), and farnesyl diphosphate farnesyltransferase 1 (FDFT1, also commonly called squalene synthase). Each of these enzymes can be inhibited by statins, bisphosphonates, and zaragozic acid, respectively; cholesterol can be depleted using methyl-β-cyclodextrin (MBCD).

Text mining of the figure suggests these Homo sapiens genes: HMGCR, FDPS, FDFT1
Text mining of the figure suggests these Mus musculus genes: Hmgcr, Fdps, Fdft1
